Published model mus_musculus: N-Glycan biosynthesis
Organism: an organism that the file does not name
31 reactions.
The model file names no subsystems; reactions are grouped by the subsystem or pathway that their identifiers have in BiGG, VMH, KEGG or MetaCyc, so a group may be only a fragment of its pathway.

- H2O + Dolichyl diphosphate → Dolichyl phosphate in the cytosol. Dolichyl-diphosphate phosphohydrolase, no gene assigned.
- UDP-glucose + Dolichyl phosphate ⇌ UDP + Dolichyl beta-D-glucosyl phosphate in the cytosol. UDPglucose:dolichyl-phosphate beta-D-glucosyltransferase, no gene assigned.
- GDP-mannose + Dolichyl phosphate → GDP + Dolichyl phosphate D-mannose in the cytosol. GDPmannose:dolichyl-phosphate O-beta-D-mannosyltransferase, no gene assigned.
- (GlcNAc)2(Man)5(PP-Dol)1 + Dolichyl phosphate D-mannose → (GlcNAc)2(Man)6(PP-Dol)1 + Dolichyl phosphate in the cytosol. R06258_c, no gene assigned.
- (GlcNAc)2(Man)6(PP-Dol)1 + Dolichyl phosphate D-mannose → (GlcNAc)2(Man)7(PP-Dol)1 + Dolichyl phosphate in the cytosol. R06259_c, no gene assigned.
- (GlcNAc)2(Man)7(PP-Dol)1 + Dolichyl phosphate D-mannose → (GlcNAc)2(Man)8(PP-Dol)1 + Dolichyl phosphate in the cytosol. R06260, no gene assigned.
- (GlcNAc)2(Man)8(PP-Dol)1 + Dolichyl phosphate D-mannose → (GlcNAc)2(Man)9(PP-Dol)1 + Dolichyl phosphate in the cytosol. R06261_c, no gene assigned.
- (GlcNAc)2(Man)9(PP-Dol)1 + Dolichyl D-glucosyl phosphate → (Glc)1(GlcNAc)2(Man)9(PP-Dol)1 + Dolichyl phosphate in the cytosol. R06262_c, no gene assigned.
- (Glc)1(GlcNAc)2(Man)9(PP-Dol)1 + Dolichyl D-glucosyl phosphate → (Glc)2(GlcNAc)2(Man)9(PP-Dol)1 + Dolichyl phosphate in the cytosol. R06263_c, no gene assigned.
- (Glc)2(GlcNAc)2(Man)9(PP-Dol)1 + Dolichyl D-glucosyl phosphate → (Glc)3(GlcNAc)2(Man)9(PP-Dol)1 + Dolichyl phosphate in the cytosol. R06264_c, no gene assigned.
- Protein asparagine + (Glc)3(GlcNAc)2(Man)9(PP-Dol)1 → Dolichyl diphosphate + (Glc)3(GlcNAc)2(Man)9(Asn)1 in the cytosol. R05976_c, no gene assigned.
- H2O + (Glc)3(GlcNAc)2(Man)9(Asn)1 → alpha-D-Glucose + (Glc)2(GlcNAc)2(Man)9(Asn)1 in the cytosol. R05979, no gene assigned.
- H2O + (Glc)2(GlcNAc)2(Man)9(Asn)1 ⇌ D-Glucose + (Glc)1(GlcNAc)2(Man)9(Asn)1 in the cytosol. R05980, no gene assigned.
- H2O + (Glc)1(GlcNAc)2(Man)9(Asn)1 → D-Glucose + (GlcNAc)2(Man)9(Asn)1 in the cytosol. R05981, no gene assigned.
- 4 H2O + (GlcNAc)2(Man)9(Asn)1 ⇌ 4 D-Mannose + (GlcNAc)2(Man)5(Asn)1 in the cytosol. R05982_c, no gene assigned.
- UDP-N-acetyl-D-glucosamine + (GlcNAc)2(Man)5(Asn)1 → UDP + (GlcNAc)3(Man)5(Asn)1 in the cytosol. R05983_c, no gene assigned.
- 2 H2O + (GlcNAc)3(Man)5(Asn)1 → 2 D-Mannose + (GlcNAc)3(Man)3(Asn)1 in the cytosol. R05984_c, no gene assigned.
- UDP-N-acetyl-D-glucosamine + (GlcNAc)3(Man)3(Asn)1 → UDP + (GlcNAc)4(Man)3(Asn)1 in the cytosol. R05985, no gene assigned.
- UDP-N-acetyl-D-glucosamine + (GlcNAc)4(Man)3(Asn)1 → UDP + (GlcNAc)5(Man)3(Asn)1 in the cytosol. R05986, no gene assigned.
- UDP-N-acetyl-D-glucosamine + (GlcNAc)4(Man)3(Asn)1 → UDP + (GlcNAc)5(Man)3(Asn)1 in the cytosol. R05987, no gene assigned.
- UDP-N-acetyl-D-glucosamine + (GlcNAc)5(Man)3(Asn)1 → UDP + (GlcNAc)6(Man)3(Asn)1 in the cytosol. R05991, no gene assigned.
- (GlcNAc)4(Man)3(Asn)1 + GDP-L-fucose → GDP + (GlcNAc)4(LFuc)1(Man)3(Asn)1 in the cytosol. R05988, no gene assigned.
- 2 UDP-D-galactose + (GlcNAc)4(LFuc)1(Man)3(Asn)1 → 2 UDP + (Gal)2(GlcNAc)4(LFuc)1(Man)3(Asn)1 in the cytosol. UDP-galactose:N-acetyl-beta-D-glucosaminylglycopeptide, no gene assigned.
- 2 CMP-N-acetylneuraminate + (Gal)2(GlcNAc)4(LFuc)1(Man)3(Asn)1 → 2 CMP + DS 3 in the cytosol. CMP-N-acetylneuraminate:beta-D-galactosyl, no gene assigned.
- UDP-N-acetyl-D-glucosamine + Dolichyl phosphate → UMP + N-Acetyl-D-glucosaminyldiphosphodolichol in the cytosol. UDP-N-acetyl-D-glucosamine:dolichyl-phosphate N-acetyl-D-glucosamine, no gene assigned.
- UDP-N-acetyl-D-glucosamine + N-Acetyl-D-glucosaminyldiphosphodolichol → UDP + N,N'-Chitobiosyldiphosphodolichol in the cytosol. R05970, no gene assigned.
- N,N'-Chitobiosyldiphosphodolichol + GDP-D-mannose → GDP + (GlcNAc)2(Man)1(PP-Dol)1 in the cytosol. R05972, no gene assigned.
- (GlcNAc)2(Man)1(PP-Dol)1 + GDP-D-mannose → GDP + (GlcNAc)2(Man)2(PP-Dol)1 in the cytosol. R05973_c, no gene assigned.
- (GlcNAc)2(Man)2(PP-Dol)1 + GDP-D-mannose → GDP + (GlcNAc)2(Man)3(PP-Dol)1 in the cytosol. R06238, no gene assigned.
- (GlcNAc)2(Man)3(PP-Dol)1 + GDP-D-mannose → GDP + (GlcNAc)2(Man)4(PP-Dol)1 in the cytosol. GDP-mannose:glycolipid 1,2-alpha-D-mannosyltransferase, no gene assigned.
- (GlcNAc)2(Man)4(PP-Dol)1 + GDP-D-mannose → GDP + (GlcNAc)2(Man)5(PP-Dol)1 in the cytosol. GDP-mannose:glycolipid 1,2-alpha-D-mannosyltransferase, no gene assigned.